Organism: Nitratidesulfovibrio vulgaris (strain DSM 19637 / Miyazaki F) (Desulfovibrio vulgaris)

Member: Triosephosphate isomerase, gene tpiA (DvMF_0348), UniProt B8DJI3, EC 5.3.1.1
  D-glyceraldehyde 3-phosphate = dihydroxyacetone phosphate [RHEA:18585]
  Location: Cytoplasm
  Function: Involved in the gluconeogenesis. Catalyzes stereospecifically the conversion of dihydroxyacetone phosphate (DHAP) to D-glyceraldehyde-3-phosphate (G3P).
  Evidence for the pathway: by sequence model

Pathway: gluconeogenesis (carbohydrate biosynthesis) in Nitratidesulfovibrio vulgaris (strain DSM 19637 / Miyazaki F) (Desulfovibrio vulgaris).
